Mrpl23 (MGI:MGI:1196612)
GO-CAM causal activity model. Organism: Mus musculus.

Annotated activities:
- Mrpl23 acts causally upstream of or within translation [sequence orthology: GO_REF:0000008]
- Mrpl23 has structural constituent of ribosome [sequence orthology: GO_REF:0000008]
Other statements:
- Mrpl23 (located in mitochondrial ribosome) [direct assay: PMID 25883318]
- Mrpl23 (located in mitochondrion) [high throughput direct assay: PMID 18614015]
- Mrpl23 (part of mitochondrial large ribosomal subunit) [sequence orthology: GO_REF:0000008]